7,8-dihydroneopterin triphosphate biosynthesis in Mycobacterium leprae (strain TN)

Class: Cofactor biosynthesis

Sub-pathway: 7,8-dihydroneopterin triphosphate from GTP
Step 1 of 1: GTP cyclohydrolase 1, gene folE (ML0223), UniProt O69531, EC 3.5.4.16
  GTP + H2O = 7,8-dihydroneopterin 3'-triphosphate + formate + H(+) [RHEA:17473]
